N-(2-(2-methoxy-6H-dipyrido(2,3-a-3,2-e)pyrrolizin-11-yl)ethyl)-2-furamide
Homo sapiens, Comparative Toxicogenomics Database, MeSH C550454

N-(2-(2-methoxy-6H-dipyrido(2,3-a-3,2-e)pyrrolizin-11-yl)ethyl)-2-furamide binds to protein:
- MTNR1A, MTNR1B (PMID 20399199)

N-(2-(2-methoxy-6H-dipyrido(2,3-a-3,2-e)pyrrolizin-11-yl)ethyl)-2-furamide results in decreased activity of protein:
- NQO2 (PMID 22289031)

Interactions in context:
- N-(2-(2-methoxy-6H-dipyrido(2,3-a-3,2-e)pyrrolizin-11-yl)ethyl)-2-furamide inhibits the reaction [[NQO2 protein results in increased oxidation of 1-benzyl-1,4-dihydronicotinamide] which results in increased reduction of Ubiquinone Q2] (PMID 20399199)
- N-(2-(2-methoxy-6H-dipyrido(2,3-a-3,2-e)pyrrolizin-11-yl)ethyl)-2-furamide inhibits the reaction [[NQO2 protein results in increased oxidation of 1-benzyl-1,4-dihydronicotinamide] which results in increased reduction of Vitamin K 3] (PMID 20399199)
- N-(2-(2-methoxy-6H-dipyrido(2,3-a-3,2-e)pyrrolizin-11-yl)ethyl)-2-furamide inhibits the reaction [[NQO2 protein results in increased oxidation of nicotinamide-beta-riboside] which results in increased reduction of Ubiquinone Q2] (PMID 20399199)
- N-(2-(2-methoxy-6H-dipyrido(2,3-a-3,2-e)pyrrolizin-11-yl)ethyl)-2-furamide inhibits the reaction [[NQO2 protein results in increased oxidation of nicotinamide-beta-riboside] which results in increased reduction of Vitamin K 3] (PMID 20399199)
- N-(2-(2-methoxy-6H-dipyrido(2,3-a-3,2-e)pyrrolizin-11-yl)ethyl)-2-furamide inhibits the reaction [Paraquat results in increased activity of NQO2 protein] (PMID 22289031)

Effects on cell and tissue processes:
- N-(2-(2-methoxy-6H-dipyrido(2,3-a-3,2-e)pyrrolizin-11-yl)ethyl)-2-furamide affects the reaction [Rotenone results in increased cell death], in Astrocytes, Cell Line, Tumor, Mitochondria (PMID 22289031)
- N-(2-(2-methoxy-6H-dipyrido(2,3-a-3,2-e)pyrrolizin-11-yl)ethyl)-2-furamide inhibits the reaction [Paraquat results in increased cell death], in Astrocytes, Cell Line, Tumor (PMID 22289031)
- N-(2-(2-methoxy-6H-dipyrido(2,3-a-3,2-e)pyrrolizin-11-yl)ethyl)-2-furamide inhibits the reaction [Paraquat results in increased cell death], in HEK293 Cells (PMID 22289031)
- NQO2 protein affects the reaction [N-(2-(2-methoxy-6H-dipyrido(2,3-a-3,2-e)pyrrolizin-11-yl)ethyl)-2-furamide inhibits the reaction [Paraquat results in increased cell death]], in Astrocytes, Cell Line, Tumor (PMID 22289031)
- N-(2-(2-methoxy-6H-dipyrido(2,3-a-3,2-e)pyrrolizin-11-yl)ethyl)-2-furamide inhibits the reaction [Paraquat results in increased lipid catabolic process], in Astrocytes, Cell Line, Tumor (PMID 22289031)
- N-(2-(2-methoxy-6H-dipyrido(2,3-a-3,2-e)pyrrolizin-11-yl)ethyl)-2-furamide affects the reaction [Paraquat results in increased reactive oxygen species biosynthetic process], in Astrocytes, Cell Line, Tumor, Cytoplasm (PMID 22289031)
- N-(2-(2-methoxy-6H-dipyrido(2,3-a-3,2-e)pyrrolizin-11-yl)ethyl)-2-furamide inhibits the reaction [Paraquat results in increased reactive oxygen species biosynthetic process], in Astrocytes, Cell Line, Tumor, Cytoplasm (PMID 22289031)
- N-(2-(2-methoxy-6H-dipyrido(2,3-a-3,2-e)pyrrolizin-11-yl)ethyl)-2-furamide affects the reaction [Rotenone results in increased superoxide anion generation], in Astrocytes, Cell Line, Tumor, Mitochondria (PMID 22289031)
- N-(2-(2-methoxy-6H-dipyrido(2,3-a-3,2-e)pyrrolizin-11-yl)ethyl)-2-furamide inhibits the reaction [Paraquat results in increased superoxide anion generation], in Astrocytes, Cell Line, Tumor, Mitochondria (PMID 22289031)
